Organism: Shigella sonnei (strain Ss046)

Sub-pathway: L-seryl-tRNA(Sec) from L-serine and tRNA(Sec)
Step 1 of 1: Serine--tRNA ligase, gene serS (SSON_0894), UniProt Q3Z3M7, EC 6.1.1.11
  tRNA(Ser) + L-serine + ATP = L-seryl-tRNA(Ser) + AMP + diphosphate + H(+) [RHEA:12292]
  tRNA(Sec) + L-serine + ATP = L-seryl-tRNA(Sec) + AMP + diphosphate + H(+) [RHEA:42580]
  Location: Cytoplasm
  Function: Catalyzes the attachment of serine to tRNA(Ser). Is also able to aminoacylate tRNA(Sec) with serine, to form the misacylated tRNA L-seryl-tRNA(Sec), which will be further converted into selenocysteinyl-tRNA(Sec).
  Evidence for the pathway: by sequence model

Sub-pathway: selenocysteinyl-tRNA(Sec) from L-seryl-tRNA(Sec) (bacterial route)
Step 1 of 1: L-seryl-tRNA(Sec) selenium transferase, gene selA (SSON_3817), UniProt Q3YVV3, EC 2.9.1.1
  L-seryl-tRNA(Sec) + selenophosphate + H(+) = L-selenocysteinyl-tRNA(Sec) + phosphate [RHEA:22728]
  Cofactors: pyridoxal 5'-phosphate
  Location: Cytoplasm
  Evidence for the pathway: by sequence model

Pathway: selenocysteinyl-tRNA(Sec) biosynthesis (aminoacyl-trna biosynthesis) in Shigella sonnei (strain Ss046).
